MNXR203825: reaction in the MetaNetX namespace

Reaction: UDP + an N(4)-{beta-D-Gal-(1->4)-beta-D-GlcNAc-(1->2)-alpha-D-Man-(1->3)-[beta-D-Gal-(1->4)-beta-D-GlcNAc-(1->2)-alpha-D-Man-(1->6)]-beta-D-Man-(1->4)-beta-D-GlcNAc-(1->4)-beta-D-GlcNAc}-L-asparaginyl-[protein] = UDP-alpha-D-galactose + an N(4)-{beta-D-GlcNAc-(1->2)-alpha-D-Man-(1->3)-[beta-D-Gal-(1->4)-beta-D-GlcNAc-(1->2)-alpha-D-Man-(1->6)]-beta-D-Man-(1->4)-beta-D-GlcNAc-(1->4)-beta-D-GlcNAc}-L-asparaginyl-[protein]
Not balanced or not checked.
Compounds:
- UDP (MNXM1102128; chebi:58223), C9H11N2O12P2, charge -3, SMILES O=C1C=CN([C@@H]2O[C@H](COP(=O)([O-])OP(=O)([O-])[O-])[C@@H](O)[C@H]2O)C(=O)N1
- an N(4)-{beta-D-Gal-(1->4)-beta-D-GlcNAc-(1->2)-alpha-D-Man-(1->3)-[beta-D-Gal-(1->4)-beta-D-GlcNAc-(1->2)-alpha-D-Man-(1->6)]-beta-D-Man-(1->4)-beta-D-GlcNAc-(1->4)-beta-D-GlcNAc}-L-asparaginyl-[protein] (MNXM1563515; rheaG:20022)
- UDP-alpha-D-galactose (MNXM1104754; chebi:66914), C15H22N2O17P2, charge -2, SMILES O=C1C=CN([C@@H]2O[C@H](COP(=O)([O-])OP(=O)([O-])O[C@H]3O[C@H](CO)[C@H](O)[C@H](O)[C@H]3O)[C@@H](O)[C@H]2O)C(=O)N1
- an N(4)-{beta-D-GlcNAc-(1->2)-alpha-D-Man-(1->3)-[beta-D-Gal-(1->4)-beta-D-GlcNAc-(1->2)-alpha-D-Man-(1->6)]-beta-D-Man-(1->4)-beta-D-GlcNAc-(1->4)-beta-D-GlcNAc}-L-asparaginyl-[protein] (MNXM1563300; rheaG:17737)

The same reaction in each source database:
- Rhea 83983: an N(4)-{beta-D-GlcNAc-(1->2)-alpha-D-Man-(1->3)-[beta-D-Gal-(1->4)-beta-D-GlcNAc-(1->2)-alpha-D-Man-(1->6)]-beta-D-Man-(1->4)-beta-D-GlcNAc-(1->4)-beta-D-GlcNAc}-L-asparaginyl-[protein] + UDP-alpha-D-galactose = an N(4)-{beta-D-Gal-(1->4)-beta-D-GlcNAc-(1->2)-alpha-D-Man-(1->3)-[beta-D-Gal-(1->4)-beta-D-GlcNAc-(1->2)-alpha-D-Man-(1->6)]-beta-D-Man-(1->4)-beta-D-GlcNAc-(1->4)-beta-D-GlcNAc}-L-asparaginyl-[protein] + UDP + H(+)
